Relations of Homo sapiens SNORD115-8 in Comparative Toxicogenomics Database, through Pathway Commons

SNORD115-8 is affected by aflatoxin B1 [PMID 27153756]; benzo[a]pyrene [PMID 27901495]; valproic acid [PMID 29154799].